Cys(11)-Cys(15)-endothelin-1 (11-21)
Rattus norvegicus, Comparative Toxicogenomics Database, MeSH C077420

Interactions in context:
- Cys(11)-Cys(15)-endothelin-1 (11-21) inhibits the reaction [EDN1 protein results in increased expression of GJA1 protein] (PMID 15685554)
